Type: chemical
Organism: Homo sapiens

Targets:
[this chemical] down-regulates the activity of HTR1A by chemical inhibition. PMID 9550290

Regulator: N-tert-butyl-3-[4-(2-methoxyphenyl)-1-piperazinyl]-2-phenylpropanamide
Identifier: CHEBI:104131